Gpr160 (MGI:MGI:1919112)
Organism: Mus musculus
Type: Gene Ontology causal activity model

Other statements:
- Gpr160 (part of signaling receptor complex) [PMID 23382219]